iLF82_1304: Nitrogen Metabolism
Organism: Escherichia coli LF82
9 reactions and 14 genes.

1. Allantoinase, EC 3.5.2.5
   Allantoin + H2O => Allantoate + H+  (cytosol)
   Genes: allB

2. NADH:flavorubredoxin oxidoreductase, EC 1.7.1.14
   H+ + NADH + 2 Nitric oxide => H2O + Nitrous oxide + NAD+  (cytosol)
   Genes: norV and norW

3. Nitrate reductase (Menaquinol-8) (periplasm), EC 1.7.99.4
   Menaquinol 8 [cytosol] + Nitrate [periplasm] => H2O [periplasm] + Menaquinone 8 [cytosol] + Nitrite [periplasm]
   Genes: (napB and napA) and napC

4. Nitrite Reductase (Ubiquinole-8, periplasm)
   2 H+ [periplasm] + Nitrite [periplasm] + 3 Ubiquinol-8 [cytosol] => 2 H2O [periplasm] + Ammonium [periplasm] + 3 Ubiquinone-8 [cytosol]
   Genes: nrfA and nrfB and nrfC and nrfD

5. Nitrite Reductase (Menaquinole-8, periplasm)
   2 H+ [periplasm] + 3 Menaquinol 8 [cytosol] + Nitrite [periplasm] => 2 H2O [periplasm] + 3 Menaquinone 8 [cytosol] + Ammonium [periplasm]
   Genes: nrfA and nrfB and nrfC and nrfD

6. Nitric oxide dioxygenase, EC 1.14.12.17
   NADH + 2 Nitric oxide + 2 O2 => H+ + NAD+ + 2 Nitrate  (cytosol)
   Genes: hmp

7. Nitric oxide dioxygenase, EC 1.14.12.17
   NADPH + 2 Nitric oxide + 2 O2 => H+ + NADP+ + 2 Nitrate  (cytosol)
   Genes: hmp

8. Nitrate reductase (Ubiquinol-8)
   Nitrate [periplasm] + Ubiquinol-8 [cytosol] => H2O [periplasm] + Nitrite [periplasm] + Ubiquinone-8 [cytosol]
   Genes: (napB and napA) and napC and napG and napH

9. Ureidoglycolate hydrolase, EC 3.5.3.19, 3.5.1.116
   H2O + 2 H+ + (-)-Ureidoglycolate => CO2 + Glyoxylate + 2 Ammonium  (cytosol)
   Genes: allA

Genes: allB, norV, norW, napB, napA, napC, hmp, napG, napH, nrfA, nrfB, nrfC, nrfD, allA